Relations of Homo sapiens CHEK2P2 in Comparative Toxicogenomics Database, through Pathway Commons

CHEK2P2 is affected by valproic acid [PMID 28853863, 29201983].